Bacterial cellulose biosynthesis: steps and enzymes across species

Class: Glycan metabolism. Curated in 16 organisms.

Members:
- Probable diguanylate cyclase DgcQ (EC 2.7.7.65), 10 proteins: 2 GTP = 3',3'-c-di-GMP + 2 diphosphate
- Cyclic di-GMP-binding protein, 9 proteins
- Cellulose synthase catalytic subunit [UDP-forming] (EC 2.4.1.12), 8 proteins: [(1->4)-beta-D-glucosyl](n) + UDP-alpha-D-glucose = [(1->4)-beta-D-glucosyl](n+1) + UDP + H(+)
- Cellulose synthase operon protein C, 7 proteins
- Endoglucanase (EC 3.2.1.4), 6 proteins: Endohydrolysis of (1->4)-beta-D-glucosidic linkages in cellulose, lichenin and cereal beta-D-glucans.
- Cellulose synthase operon protein D, 4 proteins
- Cellulose synthase 1 (EC 2.4.1.12), 2 proteins: [(1->4)-beta-D-glucosyl](n) + UDP-alpha-D-glucose = [(1->4)-beta-D-glucosyl](n+1) + UDP + H(+)
- Putative cellulose synthase 2 (EC 2.4.1.12), 1 protein: [(1->4)-beta-D-glucosyl](n) + UDP-alpha-D-glucose = [(1->4)-beta-D-glucosyl](n+1) + UDP + H(+)
- Putative cellulose synthase 3 (EC 2.4.1.12), 1 protein: [(1->4)-beta-D-glucosyl](n) + UDP-alpha-D-glucose = [(1->4)-beta-D-glucosyl](n+1) + UDP + H(+)
- Cellulose synthase 1 catalytic subunit [UDP-forming] (EC 2.4.1.12), 1 protein: [(1->4)-beta-D-glucosyl](n) + UDP-alpha-D-glucose = [(1->4)-beta-D-glucosyl](n+1) + UDP + H(+)
- Cellulose synthase 1 operon protein C, 1 protein
- Cellulose synthase 2 operon protein C, 1 protein
- Protein BcsX, 1 protein
- Putative membrane-bound transacylase BcsY (EC 2.3.-.-), 1 protein
- Putative cellulose synthase operon protein C, 1 protein
- Putative diguanylate cyclase DgcQ (EC 2.7.7.65), 1 protein: 2 GTP = 3',3'-c-di-GMP + 2 diphosphate
